# References for The Lysosomal Enzyme Trafficking Factor (LYSET) Family (TC 8.A.208)

Pechincha, C., S. Groessl, R. Kalis, M. de Almeida, A. Zanotti, M. Wittmann, M. Schneider, R.P. de Campos, S. Rieser, M. Brandstetter, A. Schleiffer, K. Müller-Decker, D. Helm, S. Jabs, D. Haselbach, M.K. Lemberg, J. Zuber, and W. Palm. (2022). Lysosomal enzyme trafficking factor LYSET enables nutritional usage of extracellular proteins. Science 378: eabn5637.
Ramezani, M., J. Bauman, A. Singh, E. Weisbart, J. Yong, M. Lozada, G.P. Way, S.L. Kavari, C. Diaz, M. Haghighi, T.M. Batista, J. Pérez-Schindler, M. Claussnitzer, S. Singh, B.A. Cimini, P.C. Blainey, A.E. Carpenter, C.H. Jan, and J.T. Neal. (2023). A genome-wide atlas of human cell morphology. bioRxiv.
Richards, C.M., S. Jabs, W. Qiao, L.D. Varanese, M. Schweizer, P.R. Mosen, N.M. Riley, M. Klüssendorf, J.R. Zengel, R.A. Flynn, A. Rustagi, J.C. Widen, C.E. Peters, Y.S. Ooi, X. Xie, P.Y. Shi, R. Bartenschlager, A.S. Puschnik, M. Bogyo, C.R. Bertozzi, C.A. Blish, D. Winter, C.M. Nagamine, T. Braulke, and J.E. Carette. (2022). The human disease gene LYSET is essential for lysosomal enzyme transport and viral infection. Science 378: eabn5648.
Yin, Y., F. Zhang, S. Feng, K.J. Butay, M.J. Borgnia, W. Im, and S.Y. Lee. (2022). Activation mechanism of the mouse cold-sensing TRPM8 channel by cooling agonist and PIP. Science 378: eadd1268.
Zhang, W., X. Yang, Y. Li, L. Yu, B. Zhang, J. Zhang, W.J. Cho, V. Venkatarangan, L. Chen, B.B. Burugula, S. Bui, Y. Wang, C. Duan, J.O. Kitzman, and M. Li. (2022). GCAF(TMEM251) regulates lysosome biogenesis by activating the mannose-6-phosphate pathway. Nat Commun 13: 5351.